Kinetic measurements of one enzymatic reaction
Bacillus thermoglucosidasius: phenol 2-monooxygenase (EC 1.14.13.7), pheA2 (Q9LAG2). Source: Phenol hydroxylase from Bacillus thermoglucosidasius A7, a two-protein component monooxygenase with a dual role for FAD (PMID 12968028).
  forward direction; rate law Michaelis-Menten; recombinant; pH 7, 25 °C; kcat/Km(3-Acetylpyridine-adenine dinucleotide) 6000 M^-1 s^-1, Km(3-Acetylpyridine-adenine dinucleotide) 0.00127 M, kcat 8 s^-1, concentration(NADH) 0.0002 M
Glycine max: xanthine dehydrogenase (EC 1.17.1.4). Source: Soybean nodule xanthine dehydrogenase: a kinetic study (PMID 6573870).
  forward direction; tissue nodule; pH 6, 25 °C; concentration(NADH) 5e-05 M, Km(3-Acetylpyridine-adenine dinucleotide) 0.000102 ± 1.5e-05 M, concentration(3-Acetylpyridine-adenine dinucleotide) 0 to 0.0005 M

Reaction: NADH + H+ + 3-Acetylpyridine-adenine dinucleotide <-> NAD+ + Reduced 3-acetylpyridine-adenine dinucleotide (SABIO-RK)